mequitazine
Cavia porcellus, Comparative Toxicogenomics Database, MeSH C006069

Interactions in context:
- mequitazine binds to and results in decreased activity of HRH1 protein (PMID 7612054)
